Organism: Mycobacterium smegmatis str. MC2 155
Source: RegPrecise 3
Regulator type: Transcription factor
Regulation mode: repressor
Size: 4 genes in 4 operons
Method: comparative genomics reconstruction; positions are relative to the first gene's start codon

Regulated operons:
- nrdH. Sites: TCAGAACATCTTGTAT at -261 (score 4.9); CCACTAGGTGTAGTGT at -229 (score 5.3). Genes: nrdH (MSMEG_1017): Glutaredoxin-like protein NrdH, required for reduction of Ribonucleotide reductase class Ib.
- nrdH. Sites: TCAGAACATCTTGTAT at -261 (score 4.9); CCACTAGGTGTAGTGT at -229 (score 5.3). Genes: nrdH (MSMEG_2297): Glutaredoxin-like protein NrdH, required for reduction of Ribonucleotide reductase class Ib.
- nrdF. Sites: CCACAACATCTCGGGG at -110 (score 4.4); CCACCAGTTGTAGTGT at -78 (score 5). Genes: nrdF (MSMEG_1033): Ribonucleotide reductase of class Ib (aerobic), beta subunit (EC 1.17.4.1).
- nrdF. Sites: CCACAACATCTCGGGG at -110 (score 4.4); CCACCAGTTGTAGTGT at -78 (score 5). Genes: nrdF (MSMEG_2313): Ribonucleotide reductase of class Ib (aerobic), beta subunit (EC 1.17.4.1).

Regulon: NrdR regulon
Biological process: Deoxyribonucleotide biosynthesis
Effector: Deoxyribonucleotides
Regulator family: NrdR
Regulator locus tag: MSMEG_2743
Regulog: NrdR - Mycobacteriaceae
